Transforming Growth Factor beta
Mus musculus, Comparative Toxicogenomics Database, MeSH D016212

Transforming Growth Factor beta results in increased expression of mRNA:
- Serpine1 (PMID 37712947)

Transforming Growth Factor beta results in increased phosphorylation of protein:
- Smad2 (PMID 37712947)
